# (GalNAc)2 (GlcNAc)4 (Man)3 (Asn)1
KEGG glycan G10826

[Properties]
Mass: 1705.6 (Asn)
Composition: (GalNAc)2 (GlcNAc)4 (Man)3 (Asn)1

[Classification]
Glycan epitopes [br08111.html]
